Pathway figure: Effect of NRP1 on the TGFBR2-VE-cadherin pathway in regulating adherens junctions and inflammatory responses
Paper: Neuropilin-1 interacts with VE-cadherin and TGFBR2 to stabilize adherens junctions and prevent activation of endothelium under flow. Emy Bosseboeuf, et al. Sci Signal. ;16(786):eabo4863-eabo4863. PMC7614756, F6
Possible Homo sapiens genes, matched automatically to the figure's text: NRP1, IL6, CRP, TGFB3, TGFB1, TGFB2, CXCL11, CXCL1, HMOX1, IL11, CXCL2, IL12A, SELL, SELP, CSF3, CXCL16, CXCL12, IL16, SIRT1, CCL2, CCL5, CSF1, CDH5, TGFBR2

Caption: (A) In ECs, NRP1 interacts with VE-cadherin and TGFBR2, reducing TGF-β signaling and stabilizing adherens junctions. NRP1 promotes VE-cadherin interaction with p120 catenin, leading to optimal coupling of the actin cytoskeleton with the adherens junction complex and to alignment of the cytoskeleton to the direction of flow. (B) In the absence of NRP1, the interaction of NRP1 with VE-cadherin is lost and that of VE-cadherin with p120 catenin is reduced, leading to cytoskeleton remodeling and abundant cortical actin and resulting in a lack of cytoskeleton alignment to the flow direction. Furthermore, in ECs lacking NRP1, adherens junction destabilization increases the plasma membrane localization of TGFBR2, resulting in the downstream phosphorylation of SMAD2/3. Loss of NRP1-dependent signaling pathways results in EC activation, leading to increases in the expression of genes encoding proinflammatory cytokines, chemokines, adhesion molecules, secretion of IL6 and IL8, leukocyte rolling, and plaque formation in an atherosclerosis mouse model.
